PHF8 (PHD finger protein 8)
Homo sapiens, TRRUST v2

Content: regulatory links found by sentence-based text mining and checked by hand

Targets, direction not stated (1):
- CDC20 (cell division cycle 20): PMID 23979597
